MNXR173584: R08774

Reaction: S-adenosyl-L-homocysteine (MNXM1102167) + H(+) (MNXM1) + 2-Polyprenyl-3-methyl-6-methoxy-1,4-benzoquinone (MNXM736934) = S-adenosyl-L-methionine (MNXM1363767) + 2-Polyprenyl-6-methoxy-1,4-benzoquinone (MNXM736936)
Mass and charge balanced.
Compounds:
- S-adenosyl-L-homocysteine (MNXM1102167; chebi:57856), C14H20N6O5S, charge 0, SMILES NC1=NC=NC2=C1N=CN2[C@@H]1O[C@H](CSCC[C@H]([NH3+])C(=O)[O-])[C@@H](O)[C@H]1O
- H(+) (MNXM1; mnx:PROTON), H, charge 1, SMILES [H+]
- 2-Polyprenyl-3-methyl-6-methoxy-1,4-benzoquinone (MNXM736934; hmdb:HMDB0060353), C18H24O3, charge 0, SMILES COC1=CC(=O)C(C)=C(C/C=C(\C)CCC=C(C)C)C1=O
- S-adenosyl-L-methionine (MNXM1363767; chebi:59789), C15H23N6O5S, charge 1, SMILES C[S+](CC[C@H]([NH3+])C(=O)[O-])C[C@H]1O[C@@H](N2C=NC3=C2N=CN=C3N)[C@H](O)[C@@H]1O
- 2-Polyprenyl-6-methoxy-1,4-benzoquinone (MNXM736936; hmdb:HMDB0060354), C17H22O3, charge 0, SMILES COC1=CC(=O)C=C(C/C=C(\C)CCC=C(C)C)C1=O
EC numbers: 2.1.1.201 (2-methoxy-6-polyprenyl-1,4-benzoquinol methylase)

The same reaction in each source database:
- ModelSEED rxn15783 (R08774): S-Adenosyl-L-methionine + 2-Polyprenyl-6-methoxy-1,4-benzoquinone = S-Adenosyl-homocysteine + H+ + 2-Polyprenyl-3-methyl-6-methoxy-1,4-benzoquinone
